# ManR - Xanthomonadales

Organism: Xanthomonadales
Source: RegPrecise 3
Regulator type: Transcription factor
Regulation mode: repressor
Genomes: Xanthomonas campestris pv. campestris str. ATCC 33913 (7 genes); Stenotrophomonas maltophilia K279a (8 genes); Xanthomonas axonopodis pv. citri str. 306 (6 genes)
Most common sites: GCATTAGAACGATCTAATCG, TCGTTGGATGGATACAAAGC, TAATTGGATCGATCCAATCA, GATTTGGATCGGTCCAAAGC, CGCTTAGATCGATCCAAGAC, AAATTAGATCGATTCAAGTT

Regulated gene orthologs, most conserved first:
- omp(Man) (Mannosides-regulated TonB-dependent outer membrane receptor): 3 of 3 genomes (XCC1892, Smlt2179, XAC1910)
- manR (Mannose utilization transcriptional regulator ManR, LacI family): 3 of 3 genomes (XCC1507, Smlt2181, XAC1555)
- manP (Predicted mannose transporter, GGP family): 3 of 3 genomes (XCC1508, Smlt2182, XAC1556)
- manK2 (Fructokinase in mannoside utilization gene cluster (EC 2.7.1.4)): 3 of 3 genomes (XCC1509, Smlt2183, XAC1557)
- manI2 (D-mannose isomerase (EC 5.3.1.7)): 3 of 3 genomes (XCC1510, Smlt2184, XAC1558)
- mnnA (Alpha-1,2-mannosidase): 3 of 3 genomes (XCC4221, Smlt2180, XAC4355)
- omp(Man)-2 (Mannosides-regulated TonB-dependent outer membrane receptor): 2 of 3 genomes (XCC4222, Smlt2175)
- mnnB (Beta-mannosidase (EC 3.2.1.25)): 1 of 3 genomes (Smlt2185)

Biological process: Mannosides utilization; Mannose utilization
Effector: Mannose
Regulator family: LacI
